Organism: Cyanobacteria
Source: RegPrecise 3
Regulator type: RNA regulatory element
Genomes: Synechococcus elongatus PCC 7942 (2 genes); Synechocystis sp. PCC 6803 (2 genes); Synechococcus sp. PCC 7002 (2 genes); Cyanothece sp. PCC 8801 (2 genes); Cyanothece sp. ATCC 51142 (2 genes); Nostoc sp. PCC 7120 (2 genes); Thermosynechococcus elongatus BP-1 (2 genes); Gloeobacter violaceus PCC 7421 (2 genes); Synechococcus sp. JA-3-3Ab (2 genes); Cyanothece sp. PCC 7425 (2 genes); Microcystis aeruginosa NIES-843 (1 genes)

Regulated gene orthologs, most conserved first:
- rplJ (50S ribosomal protein L10): 11 of 11 genomes (Synpcc7942_0632, sll1745, SYNPCC7002_A1027, PCC8801_1738, cce_0224, alr5302, tlr0297, gvip225, CYA_1782, Cyan7425_4011, MAE_43870)
- rplL (ribosomal protein L7/L12): 10 of 11 genomes (Synpcc7942_0631, sll1746, SYNPCC7002_A1026, PCC8801_1737, cce_0223, alr5303, null, gvip226, CYA_1784, Cyan7425_4010)

Regulog: L10_leader - Cyanobacteria
Biological process: Ribosome biogenesis
Regulator family: RF00557
